D-Alanine metabolism in Acinetobacter baumannii AYE
Subsystem of Curated model of A. baumannii AYE (BioModels MODEL2406250007), a genome-scale metabolic model of Acinetobacter baumannii AYE. It holds 2 reactions and 3 genes.

- L-Alanine <-> D-Alanine in the cytosol. Alanine racemase (EC 5.1.1.1), encoded by ABAYE_RS07310 or ABAYE_RS18735. Rhea 20252, 20251; KEGG R00401; MetaNetX MNXR95693.
- 2 D-Alanine + ATP -> ADP + D-Alanyl-D-alanine + H+ + Phosphate in the cytosol. D-alanine-D-alanine ligase (reversible) (EC 6.3.2.4), encoded by ABAYE_RS01285. Rhea 11226, 11224; KEGG R01150; MetaNetX MNXR95678.

Genes: ABAYE_RS01285, ABAYE_RS07310, ABAYE_RS18735